C1GALT1 (Homo sapiens): relations recorded in Comparative Toxicogenomics Database
This database curates links between chemicals and genes. Its gene-to-gene pairs are inferred by rule, often only because both genes are linked to the same chemical, so the cited papers may not show a direct effect.

C1GALT1 has its expression controlled by NOG [PMID 27188386].
C1GALT1 is affected by (-)-demecolcine [PMID 23649840]; (-)-epigallocatechin 3-gallate [PMID 22079256]; Lactic Acid [PMID 30851411]; Vincristine [PMID 23649840]; aflatoxin B1 [PMID 27153756]; all-trans-retinoic acid [PMID 33167477]; aristolochic acid A [PMID 33212167]; benzo[a]pyrene [PMID 27901495]; dicrotophos [PMID 28302478]; dorsomorphin [PMID 27188386]; ivermectin [PMID 32959892]; ketoconazole [PMID 36621641]; methylmercury chloride [PMID 28001369]; nickel atom [PMID 24768652, 25583101]; panobinostat [PMID 26272509, 27188386]; paracetamol [PMID 26690555, 33387578]; phenylmercury acetate [PMID 26272509, 27188386]; potassium chromate [PMID 22079256]; quercetin [PMID 21632981]; sodium arsenite [PMID 34032870]; sunitinib [PMID 31533062]; temozolomide [PMID 31758290]; testosterone [PMID 21669218, 33359661]; trichostatin A [PMID 24935251]; valproic acid [PMID 17963808, 23179753, 24383497, 25979313, 26272509, 27188386 and 1 more].